Enzyme: 3-demethylubiquinol 3-O-methyltransferase
EC 2.1.1.64
Class: Transferases > Transferring one-carbon groups > Methyltransferases
Systematic name: S-adenosyl-L-methionine:3-hydroxy-2-methoxy-5-methyl-6-(all-trans-polyprenyl)-1,4-benzoquinol 3-O-methyltransferase
Also called: 5-demethylubiquinone-9 methyltransferase; OMHMB-methyltransferase; 2-octaprenyl-3-methyl-5-hydroxy-6-methoxy-1,4-benzoquinone methyltransferase; S-adenosyl-L-methionine:2-octaprenyl-3-methyl-5-hydroxy-6-methoxy-1,4-benzoquinone-O-methyltransferase; COQ3 (gene name); Coq3 O-methyltransferase; 3-demethylubiquinone-9 3-methyltransferase; ubiG (gene name, ambiguous)

Reaction:
  S-adenosyl-L-methionine + 3-demethylubiquinol-n = S-adenosyl-L-homocysteine + ubiquinol-n

Reactions in KEGG:
  2-Polyprenyl-3-methyl-5-hydroxy-6-methoxy-1,4-benzoquinone + S-Adenosyl-L-methionine <=> Ubiquinone + S-Adenosyl-L-homocysteine (R08781)
  S-Adenosyl-L-methionine + 3-Demethylubiquinol <=> S-Adenosyl-L-homocysteine + Ubiquinol (R12657)
  2-Octaprenyl-3-methyl-5-hydroxy-6-methoxy-1,4-benzoquinone + S-Adenosyl-L-methionine <=> Ubiquinone-8 + S-Adenosyl-L-homocysteine (R05614)
  2-Hexaprenyl-3-methyl-5-hydroxy-6-methoxy-1,4-benzoquinone + S-Adenosyl-L-methionine <=> Ubiquinone-6 + S-Adenosyl-L-homocysteine (R02175)
  S-Adenosyl-L-methionine + 3-Demethylubiquinone-9 <=> S-Adenosyl-L-homocysteine + Ubiquinone-9 (R07235)

Substrates:
  S-adenosyl-L-methionine; 3-demethylubiquinol-n

Products:
  S-adenosyl-L-homocysteine; ubiquinol-n

Pathways:
  Ubiquinone and other terpenoid-quinone biosynthesis (map00130)
  Metabolic pathways (map01100)
  Biosynthesis of secondary metabolites (map01110)

Comment:
  This enzyme is involved in ubiquinone biosynthesis. Ubiquinones from different organisms have a different number of prenyl units (for example, ubiquinone-6 in Saccharomyces, ubiquinone-9 in rat and ubiquinone-10 in human), and thus the natural substrate for the enzymes from different organisms has a different number of prenyl units. However, the enzyme usually shows a low degree of specificity regarding the number of prenyl units. For example, the human COQ3 enzyme can restore biosynthesis of ubiquinone-6 in coq3 deletion mutants of yeast [3]. The enzymes from yeast, Escherichia coli and rat also catalyse the methylation of 3,4-dihydroxy-5-all-trans-polyprenylbenzoate [3] (a reaction that is classified as EC 2.1.1.114, polyprenyldihydroxybenzoate methyltransferase).

Orthologs:
  2-polyprenyl-6-hydroxyphenyl methylase / 3-demethylubiquinone-9 3-methyltransferase (ubiG, K00568): E. coli ubiG
  polyprenyldihydroxybenzoate methyltransferase / 3-demethylubiquinol 3-O-methyltransferase (COQ3, K00591): human COQ3; budding yeast COQ3; Arabidopsis COQ3

History:
  EC 2.1.1.64 created 1982, modified 2011

References:
  Houser RM and Olson RE. 5-demethylubiquinone-9-methyltransferase from rat liver mitochondria. Characterization, localization, and solubilization. J Biol Chem 252:4017-21 (1977) PMID:863914
  Leppik RA et al. Membrane-associated reactions in ubiquinone biosynthesis. 2-Octaprenyl-3-methyl-5-hydroxy-6-methoxy-1,4-benzoquinone methyltransferase. Biochim Biophys Acta 428:146-56 (1976) PMID:769831
  Poon WW et al. Yeast and rat Coq3 and Escherichia coli UbiG polypeptides catalyze both O-methyltransferase steps in coenzyme Q biosynthesis. J Biol Chem 274:21665-72 (1999) PMID:10419476
  Jonassen T and Clarke CF. Isolation and functional expression of human COQ3, a gene encoding a methyltransferase required for ubiquinone biosynthesis. J Biol Chem 275:12381-7 (2000) PMID:10777520
